# Acridone
KEGG compound C20142
Also called: 9(10H)-Acridone

Properties
  Formula: C13H9NO
  Exact mass: 195.0684
  Mol weight: 195.22

Cross-references
  CAS: 578-95-0
  PubChem: 135626602
  ChEBI: 50756
